lawsone biosynthesis

Organisms with evidence: Impatiens balsamina, Lawsonia inermis
Source: PlantCyc 17.0

Identifier: PWY-5801
Pathway class: Quinone Secondary Metabolite Biosynthesis
Linked pathways: 1,4-dihydroxy-2-naphthoate -> 1,4-dihydroxy-2-naphthoate biosynthesis II (plants)
Expected taxonomic range: Balsaminaceae

Summary:
Lawsone is a 2-hydroxy-1,4-naphthoquinone that is the main red-orange pigment in henna (Lawsonia inermis). It was traditionally used as a dye in India, the Middle East and North Africa for staining skin and hair. The dye is prepared from the leaves of henna. Radio tracer experiment showed the formation of lawsone from 1,4-dihydroxy-2-naphthoate. Multiple steps, hydroxylation and decarboxylation, may be involved in this conversion but they have not been characterized.

Reaction steps:
1. 1,4-dihydroxy-2-naphthoate => lawsone (RXN-9103)
   no enzyme is linked to this step in the database
